MNXR154644: Aminopyrimidine deaminase

Reaction: Aminomethylpyrimidine + H2O = 4-amino-5-hydroxymethyl-2-methylpyrimidine + NH4(+)
Not balanced or not checked.

The same reaction in each source database:
- BiGG AMPDA2 (Aminopyrimidine deaminase): 4-Amino-5-hydroxymethyl-2-methylpyrimidine + Ammonium = H2O H2O + Aminomethylpyrimidine
